Reactions and enzymes of one metabolic pathway
1. S-adenosyl-L-methionine + (2S)-naringenin = S-adenosyl-L-homocysteine + (2S)-sakuranetin
   enzyme: naringenin 7-O-methyltransferase (EC 2.1.1.232); flavonoid 7-O-methyltransferase (EC 2.1.1.B75); flavone/flavonol 7-O-methyltransferase (EC 2.1.1.B76)
   note: natural substrates
   ids: MetaCyc RXN-7773; BRENDA BR49706
Gene names in square brackets are Swiss-Prot proteins with that EC number.

Pathway: sakuranetin biosynthesis (MetaCyc pathway; reactions matched in BKMS-react)